small regulatory RNA DicF
KEGG ortholog K18517
Symbol: dicF

Functional classification:
- KEGG Orthology (KO) > Brite Hierarchies > Protein families: genetic information processing > Messenger RNA biogenesis
- KEGG Orthology (KO) > Brite Hierarchies > RNA family > Non-coding RNAs
- Messenger RNA biogenesis > Prokaryotic type > Bacterial mRNA degradation factors > Other RNA degradation factors > Bacterial Small RNA Regulators
- Non-coding RNAs > Other RNA > Unclassified

Genes in model organisms:
- Escherichia coli K-12 MG1655: dicF

References:
- Tetart F and Bouche JP. Regulation of the expression of the cell-cycle gene ftsZ by DicF antisense RNA. Division does not require a fixed number of FtsZ molecules. Mol Microbiol 6:615-20 (1992) PMID:1372677
